S-adenosyl-L-methionine biosynthesis in Rhodospirillum rubrum (strain ATCC 11170 / ATH 1.1.1 / DSM 467 / LMG 4362 / NCIMB 8255 / S1)

Class: Amino-acid biosynthesis

Sub-pathway: S-adenosyl-L-methionine from L-methionine
Step 1 of 1: S-adenosylmethionine synthase 1, gene metK1 (Rru_A0917), UniProt Q2RVX7, EC 2.5.1.6
  L-methionine + ATP + H2O = S-adenosyl-L-methionine + phosphate + diphosphate [RHEA:21080]
  Cofactors: Mg(2+), K(+)
  Location: Cytoplasm
  Function: Catalyzes the formation of S-adenosylmethionine (AdoMet) from methionine and ATP. The overall synthetic reaction is composed of two sequential steps, AdoMet formation and the subsequent tripolyphosphate hydrolysis which occurs prior to release of AdoMet from the enzyme.
  Evidence for the pathway: by sequence model
Step 1 of 1: S-adenosylmethionine synthase 2, gene metK2 (Rru_A3776), UniProt Q2RMS5, EC 2.5.1.6
  L-methionine + ATP + H2O = S-adenosyl-L-methionine + phosphate + diphosphate [RHEA:21080]
  Cofactors: Mg(2+), K(+)
  Location: Cytoplasm
  Function: Catalyzes the formation of S-adenosylmethionine (AdoMet) from methionine and ATP. The overall synthetic reaction is composed of two sequential steps, AdoMet formation and the subsequent tripolyphosphate hydrolysis which occurs prior to release of AdoMet from the enzyme.
  Evidence for the pathway: by sequence model
